Doxepin
organism not stated, Comparative Toxicogenomics Database, MeSH D004316

Doxepin results in decreased activity of protein:
- SLC22A2 (PMID 37057715)
